2-hydroxy-1-(2-((9-(4-methylcyclohexyl)-9H-pyrido(4',3'-4,5)pyrrolo(2,3-d)pyrimidin-2-yl)amino)-7,8-dihydro-1,6-naphthyridin-6(5H)-yl)ethanone
organism not stated, Comparative Toxicogenomics Database, MeSH C000589290

2-hydroxy-1-(2-((9-(4-methylcyclohexyl)-9H-pyrido(4',3'-4,5)pyrrolo(2,3-d)pyrimidin-2-yl)amino)-7,8-dihydro-1,6-naphthyridin-6(5H)-yl)ethanone results in decreased activity of protein:
- CDK4, CDK6, FLT3 (PMID 24526162)
